Tyrosine metabolism in an unnamed organism
Subsystem of iRhto1108C (BioModels MODEL2408140001), a genome-scale metabolic model of an unnamed organism. It holds 9 reactions and 11 genes.
The model assigns no subsystems; reactions are grouped by the KEGG pathway of their KEGG reaction, so a group may be only a fragment of its pathway.

1. succinate-semialdehyde dehydrogenase (NADP), EC 1.2.1.16
   H2O + NADP(+) + succinic semialdehyde → 2 H+ + NADPH + succinate  (cytoplasm)
   Genes: UGA2 [rt0324] or rt8468

2. tyrosine transaminase, EC 2.6.1.1
   3-(4-hydroxyphenyl)pyruvate + L-glutamate ⇌ 2-oxoglutarate + L-tyrosine  (cytoplasm)
   Genes: ARO8 [rt7471] or BNA3,ALT2 [rt7697]

3. tyrosine transaminase, EC 2.6.1.1
   3-(4-hydroxyphenyl)pyruvate + L-glutamate → 2-oxoglutarate + L-tyrosine  (peroxisome)
   Genes: AAT2 [rt0568] or rt1784 or rt5562

4. tyrosine carboxy-lyase, EC 4.1.1.25
   H+ + L-tyrosine ⇌ CO2 + tyramine  (peroxisome)
   Genes: rt5309

5. 4-hydroxyphenylpyruvate carboxy-lyase, EC 4.1.1.80
   3-(4-hydroxyphenyl)pyruvate + H+ → 4-Hydroxyphenylacetaldehyde + CO2  (cytoplasm)

6. 4-Hydroxyphenylethanol:NAD+ oxidoreductase, EC 1.1.1.90
   4-Hydroxyphenylacetaldehyde + H+ + NADH → 4-Hydroxyphenylethanol + NAD  (cytoplasm)

7. Homogentisate:oxygen 1,2-oxidoreductase (decyclizing)
   Homogentisate + oxygen → 4-Maleylacetoacetate + H+  (cytoplasm)
   Genes: rt7338

8. maleylacetoacetate isomerase, EC 5.2.1.2
   4-Maleylacetoacetate ⇌ Fumarylacetoacetate  (cytoplasm)
   Genes: rt3852 or rt0063

9. 4-hydroxyphenylpyruvate reductase, EC 1.1.1.237
   3-(4-hydroxyphenyl)pyruvate + H+ + NADH ⇌ 3-(4-hydroxyphenyl)lactate + NAD  (cytoplasm)
   Genes: unknown gene

Genes: UGA2, rt8468, ARO8, BNA3,ALT2, AAT2, rt1784, rt5562, rt3852, rt0063, rt7338, rt5309